MNXR205234: reaction in the MetaNetX namespace

Reaction: 12-hydroxyeicosatetraenoate (MNXM1368130) + NADP(+) (MNXM5) = H(+) (MNXM1) + 12-oxo-(5Z,8Z,10E,14Z)-eicosatetraenoate (MNXM33281) + NADPH (MNXM738702)
Mass and charge balanced.

The same reaction in each source database:
- VMH HMR_1040: Nicotinamide adenine dinucleotide phosphate + 12-hydroxyeicosatetraenoate => h + Nicotinamide adenine dinucleotide phosphate - reduced + 12-KETE
